Text mining of the figure suggests these Homo sapiens genes: KRAS, PIK3CA, APC

Caption: Conceptual overview of immunogenomic immune escape mechanisms in brain metastases. (A) Schematic illustration of tumor dissemination from the primary tumor to the central nervous system (CNS), where metastatic tumor cells establish within a distinct CNS immune microenvironment. (B) Major immune escape mechanisms identified in brain metastases. Tumor cells may suppress anti-tumor immunity through activation of the adenosine pathway via CD39 and CD73, leading to extracellular ATP degradation and adenosine-mediated T-cell inhibition. In parallel, immune checkpoint signaling through PD-L1 expression on tumor cells and PD-1 on T cells contributes to immune suppression. In addition, specific oncogenic alterations, including KRAS, PIK3CA, and APC, are associated with distinct immune phenotypes and may influence the activation of immunoregulatory pathways. (C) Integration of adenosine pathway activity and PD-L1 expression defines four immunogenomic subtypes of brain metastases: adenosine-high/PD-L1-high (dual immune suppression), adenosine-high/PD-L1-low (adenosine-driven immune escape), adenosine-low/PD-L1-high (PD-L1–driven phenotype), and adenosine-low/PD-L1-low (immune-cold phenotype). Created with BioRender.com
Paper: Adenosine Pathway Activation Defines Genetically Linked Immunosuppressive Subtypes in Solid Tumor Brain Metastases. Arthur Bauer, et al. Cancers (Basel). 2026 Apr;18(7). PMC13072088, F4
Pathway figure: Conceptual overview of immunogenomic immune escape mechanisms in brain metastases
